MNXR168758: reaction in the MetaNetX namespace

Reaction: 2 malonyl-CoA + 12-methyloctadecanoyl-CoA + 2 H(+) = 2 CO2 + 4-hydroxy-6-(11-methylheptadecyl)-pyran-2-one + 3 CoA
Mass and charge balanced.
Compounds:
- malonyl-CoA (MNXM1106093; chebi:57384), C24H33N7O19P3S, charge -5, SMILES CC(C)(COP(=O)([O-])OP(=O)([O-])OC[C@H]1O[C@@H](N2C=NC3=C2N=CN=C3N)[C@H](O)[C@@H]1OP(=O)([O-])[O-])[C@@H](O)C(=O)NCCC(=O)NCCSC(=O)CC(=O)[O-]
- 12-methyloctadecanoyl-CoA (MNXM145720; chebi:84181), C40H68N7O17P3S, charge -4, SMILES CCCCCCC(C)CCCCCCCCCCC(=O)SCCNC(=O)CCNC(=O)[C@H](O)C(C)(C)COP(=O)([O-])OP(=O)([O-])OC[C@H]1O[C@@H](N2C=NC3=C2N=CN=C3N)[C@H](O)[C@@H]1OP(=O)([O-])[O-]
- H(+) (MNXM1; mnx:PROTON), H, charge 1, SMILES [H+]
- CO2 (MNXM13; chebi:16526), CO2, charge 0, SMILES O=C=O
- 4-hydroxy-6-(11-methylheptadecyl)-pyran-2-one (MNXM146950; chebi:85484), C23H40O3, charge 0, SMILES CCCCCCC(C)CCCCCCCCCCC1=CC(O)=CC(=O)O1
- CoA (MNXM727276; chebi:57287), C21H32N7O16P3S, charge -4, SMILES CC(C)(COP(=O)([O-])OP(=O)([O-])OC[C@H]1O[C@@H](N2C=NC3=C2N=CN=C3N)[C@H](O)[C@@H]1OP(=O)([O-])[O-])[C@@H](O)C(=O)NCCC(=O)NCCS

The same reaction in each source database:
- Rhea 45884: 12-methyloctadecanoyl-CoA + 2 malonyl-CoA + 2 H(+) = 4-hydroxy-6-(11-methylheptadecyl)-pyran-2-one + 2 CO2 + 3 CoA
